EC 2.7.7.64: UTP-monosaccharide-1-phosphate uridylyltransferase (BRENDA) (part 1 of 3)
BRENDA pathways: UDP-GlcNAc biosynthesis; dTDPLrhamnose biosynthesis; degradation of hexoses; glycogen biosynthesis; kanamycin biosynthesis; macrolide antibiotic biosynthesis
KEGG pathways: Amino sugar and nucleotide sugar metabolism; Ascorbate and aldarate metabolism; Biosynthesis of secondary metabolites; Galactose metabolism; Glycerolipid metabolism; Pentose and glucuronate interconversions; Polyketide sugar unit biosynthesis; Starch and sucrose metabolism; Streptomycin biosynthesis
MetaCyc pathways: D-galactose detoxification; UDP-N-acetyl-D-galactosamine biosynthesis II; UDP-N-acetyl-D-glucosamine biosynthesis I; UDP-N-acetyl-D-glucosamine biosynthesis II; UDP-alpha-D-galacturonate biosynthesis II (from D-galacturonate); UDP-alpha-D-glucose biosynthesis; UDP-alpha-D-glucuronate biosynthesis (from myo-inositol); UDP-beta-L-arabinose biosynthesis II (from beta-L-arabinose); dTDP-3-acetamido-3,6-dideoxy-alpha-D-glucose biosynthesis; dTDP-3-acetamido-alpha-D-fucose biosynthesis; dTDP-4-O-demethyl-beta-L-noviose biosynthesis; dTDP-6-deoxy-alpha-D-allose biosynthesis; dTDP-D-desosamine biosynthesis; dTDP-L-daunosamine biosynthesis; dTDP-N-acetylthomosamine biosynthesis; dTDP-N-acetylviosamine biosynthesis; dTDP-alpha-D-forosamine biosynthesis; dTDP-alpha-D-mycaminose biosynthesis; dTDP-alpha-D-olivose, dTDP-alpha-D-oliose and dTDP-alpha-D-mycarose biosynthesis; dTDP-alpha-D-ravidosamine and dTDP-4-acetyl-alpha-D-ravidosamine biosynthesis; dTDP-beta-D-fucofuranose biosynthesis; dTDP-beta-L-4-epi-vancosamine biosynthesis; dTDP-beta-L-digitoxose biosynthesis; dTDP-beta-L-megosamine biosynthesis; dTDP-beta-L-mycarose biosynthesis; dTDP-beta-L-olivose biosynthesis; dTDP-beta-L-rhamnose biosynthesis; dTDP-sibirosamine biosynthesis; peptidoglycan recycling I; stachyose degradation; sucrose biosynthesis II; sucrose degradation II (sucrose synthase); type I lipoteichoic acid biosynthesis (S. aureus)

Protein:
- Pisum sativum, Arabidopsis thaliana, Bifidobacterium longum, Bifidobacterium longum ATCC 55813, no activity in Homo sapiens, Populus deltoides [Ohashi 2006, Schnurr 2006, Muthana 2012, Dickmanns 2011, Geserick 2013a, Liu 2013, Kim 2013]
- GK24; Thermus caldophilus, Thermus caldophilus GK24 [Kim 1999]
- D3YBH2 (D3YBH2: gene Sloppy); Trypanosoma cruzi [Yang 2010]
- F2DQG9; Hordeum vulgare subsp. vulgare [Wahl 2017]
- GL50803_0029307 (A8BJJ7); Giardia intestinalis, Giardia intestinalis ATCC 50803 [Ebrecht 2015]
- USP (D3G6S4); Leishmania major [Dickmanns 2011]
- USP (D3G6S4), USP (Q4QE75); Leishmania major [Damerow 2010]
- USP (Q0GZS3) (group Reticulatus, cultivar Noy Yizreel); Cucumis melo [Dai 2006]
- USP (Q4QE75); Leishmania major [Prakash 2019]
- USP (Q5W915); Pisum sativum [Kotake 2004]
- USP (Q9C5I1); Arabidopsis thaliana [Geserick 2013b, Zang 2019]
- USP (Q9C5I1) (ecotype Columbia, Landsberg erecta, Wassilewskija); Arabidopsis thaliana [Kotake 2007, Gronwald 2008]
- USP (Q9C5I1) (syncytia induced by nematode Heterodera schachtii); Arabidopsis thaliana [Siddique 2009]
- USP1 (Q09WE7) (L. Merr. cv. Lambert); Glycine max [Litterer 2006]

Reaction and mechanism:
- UTP + a monosaccharide 1-phosphate = diphosphate + UDP-monosaccharide (UDP-sugar-producing pyrophosphorylases catalyze reversible reactions, require magnesium for catalysis, and act through an ordered sequential Bi-Bi reaction mechanism. In the forward reaction, UTP binds before the sugar 1-phosphate, and after catalysis, inorganic diphosphate is released before the UDP-sugar); Leishmania major [Prakash 2019]

Natural substrates and products:
- the UDP-sugar pyrophosphorylase of Trypanosoma cruzi shows a broader substrate specificity, the nucleotidyltransferase is capable of transforming different types of sugar 1-phosphates and NTP into NDP-sugars; Trypanosoma cruzi [Yang 2010]
- the enzyme preferentially generates UDP-glucose and UDP-galactose, but it may also activate other hexose- or pentose-1-phosphates such as galacturonic acid-1-phosphate or arabinose-1-phosphate; Leishmania major [Dickmanns 2011]
- TTP + alpha-D-glucose 1-phosphate -> diphosphate + TDP-D-glucose; Trypanosoma cruzi [Yang 2010]
- UDP-galacturonic acid + diphosphate -> galacturonic acid 1-phosphate + UTP (reduced activity in floret extracts depleted for AtUSP by immunprecipitation: only endogenous UDP-galacturonic acid-utilizing pyrophosphorylase activity and final step in myo-inositol oxidation pathway); Arabidopsis thaliana [Gronwald 2008]
- UDP-monosaccharide + diphosphate <=> monosaccharide 1-phosphate + UTP (salvage pathway); Arabidopsis thaliana [Kotake 2007]
- UTP + a monosaccharide 1-phosphate -> diphosphate + UDP-monosaccharide (the enzyme catalyzes the formation of various UDP-sugars at the end of salvage pathways); Pisum sativum [Kotake 2004]
- UTP + alpha-D-galactose 1-phosphate -> diphosphate + UDP-D-galactose; Trypanosoma cruzi [Yang 2010]
- UTP + alpha-D-galactose 1-phosphate <=> diphosphate + UDP-alpha-D-galactose; Hordeum vulgare subsp. vulgare, Leishmania major [Wahl 2017, Prakash 2019]
- UTP + alpha-D-glucose 1-phosphate <=> diphosphate + UDP-alpha-D-glucose; Arabidopsis thaliana, Hordeum vulgare subsp. vulgare, Leishmania major [Zang 2019, Wahl 2017, Prakash 2019]
- UTP + alpha-D-glucose 1-phosphate <=> diphosphate + UDP-D-glucose; Trypanosoma cruzi [Yang 2010]
- UTP + alpha-D-glucuronate 1-phosphate -> diphosphate + UDP-D-glucuronate; Trypanosoma cruzi [Yang 2010]
- UTP + alpha-D-glucuronate 1-phosphate <=> diphosphate + UDP-alpha-D-glucuronate; Arabidopsis thaliana, Hordeum vulgare subsp. vulgare [Zang 2019, Wahl 2017]
- UTP + alpha-D-xylose 1-phosphate -> diphosphate + UDP-D-xylose; Trypanosoma cruzi [Yang 2010]
- UTP + D-galactose 1-phosphate <=> diphosphate + UDP-galactose; Leishmania major [Damerow 2010]
- UTP + D-glucose 1-phosphate <=> diphosphate + UDP-glucose; Leishmania major [Damerow 2010]
- UTP + D-xylose 1-phosphate => diphosphate + UDP-D-xylose; Hordeum vulgare subsp. vulgare [Wahl 2017]
- UTP + monosaccharide 1-phosphate -> diphosphate + UDP-monosaccharide (the enzyme has a critical role in pollen development. The products of the AtUSP reaction can act as precursors for the synthesis of glycolipids, glycoproteins, and cell wall components including pectin and hemicellulose); Arabidopsis thaliana [Schnurr 2006]

Substrates and products:
- enzyme HvUSP has a promiscuous substrate spectrum. It is not active with ATP, CTP, GTP or dTTP, and in combination with UTP HvUSP shows conversion in decreasing order of Gal-1-P, Glc-1-P, GlcA-1-P and Xyl-1-P. No activity with mannose-1phosphate, N-acetyl-glucosamine-1-phosphate, glucosamine-1-phosphate, or fucose-1-phosphate; Hordeum vulgare subsp. vulgare [Wahl 2017]
- no activity detectable for substrates L-fucose 1-phosphate and mannose 1-phosphate; Arabidopsis thaliana [Kotake 2007]
- no substrate: D-mannose 1-phosphate; Populus deltoides [Kim 2013]
- the Leishmania major UDP-sugar pyrophosphorylase exhibits a broad substrate specificity in vitro; Leishmania major [Dickmanns 2011]
- 4-azido-D-galactose 1-phosphate + UTP -> UDP-4-azido-D-galactose + diphosphate (product: 43% conversion rate); Arabidopsis thaliana [Liu 2013]
- 6-deoxy-D-galactose 1-phosphate + UTP -> UDP-6-deoxy-D-galactose + diphosphate (product: 29% conversion rate); Arabidopsis thaliana [Liu 2013]
- D-galactose 1-phosphate + dTTP -> dTDP-D-galactose + diphosphate; Arabidopsis thaliana [Liu 2013]
- D-galactose 1-phosphate + dUTP -> dUDP-D-galactose + diphosphate; Arabidopsis thaliana [Liu 2013]
- D-galactose 1-phosphate + TTP -> TDP-D-galactose + diphosphate; Giardia intestinalis [Ebrecht 2015]
- D-galactose 1-phosphate + UTP -> UDP-D-galactose + diphosphate; Leishmania major, Giardia intestinalis [Damerow 2010, Ebrecht 2015]
- D-galactose 1-phosphate + UTP -> UDP-D-galactose + diphosphate (30% of the activity with D-glucose 1-phosphate); Populus deltoides [Kim 2013]
- D-galactose 1-phosphate + UTP -> UDP-D-galactose + diphosphate (product: 95% conversion rate); Arabidopsis thaliana [Liu 2013]
- D-galactose 1-phosphate + UTP -> UDP-galactose + diphosphate; Arabidopsis thaliana [Kotake 2007]
- D-galactose 1-phosphate + UTP <=> UDP-galactose + diphosphate; Trypanosoma cruzi [Yang 2010]
- D-galacturonate 1-phosphate + UTP -> UDP-D-galacturonate + diphosphate; Leishmania major [Damerow 2010]
- D-glucose 1-phosphate + TTP <=> TTP-glucose + diphosphate; Trypanosoma cruzi [Yang 2010]
- D-glucose 1-phosphate + UTP -> UDP-D-glucose + diphosphate; Leishmania major, Populus deltoides [Damerow 2010, Kim 2013]
- D-glucose 1-phosphate + UTP -> UDP-D-glucose + diphosphate (preferred substrates); Giardia intestinalis, Giardia intestinalis ATCC 50803 [Ebrecht 2015]
- D-glucose 1-phosphate + UTP -> UDP-D-glucose + diphosphate (product: 28% conversion rate); Arabidopsis thaliana [Liu 2013]
- D-glucose 1-phosphate + UTP <=> UDP-glucose + diphosphate; Trypanosoma cruzi [Yang 2010]
- D-glucose 1-phosphate + UTP <=> UDP-glucose + diphosphate (pH 7, 35°C, 2 mM Mg2+; product: reaction stop by boiling, analysis of products by HPLC (monitoring at 262 nm)); Arabidopsis thaliana [Kotake 2007]
- D-glucuronic acid 1-phosphate + UTP -> UDP-glucuronic acid + diphosphate; Arabidopsis thaliana [Kotake 2007]
- D-xylose 1-phosphate + UTP -> UDP-xylose + diphosphate; Arabidopsis thaliana [Kotake 2007]
- D-xylose 1-phosphate + UTP <=> UDP-xylose + diphosphate; Trypanosoma cruzi [Yang 2010]
- diphosphate + UDP-D-glucose <=> UTP + alpha-D-glucose 1-phosphate; Trypanosoma cruzi [Yang 2010]
- diphosphate + UDP-D-glucose <=> UTP + D-glucose 1-phosphate; Pisum sativum [Kotake 2004]
- L-arabinopyranose 1-phosphate + UTP -> UDP-L-arabinopyranose + diphosphate; Leishmania major [Damerow 2010]
- L-arabinose 1-phosphate + UTP -> UDP-L-arabinose + diphosphate; Arabidopsis thaliana [Kotake 2007]
- N-acetylglucosamine 1-phosphate + UTP -> UDP-N-acetylglucosamine + diphosphate (poorly catalysed reaction); Arabidopsis thaliana [Kotake 2007]
- UDP + alpha-D-glucose 1-phosphate <=> UDP-alpha-D-glucose + diphosphate; Bifidobacterium longum, Bifidobacterium longum ATCC 55813 [Muthana 2012]
- UTP + alpha-D-galactose 1-phosphate -> diphosphate + UDP-D-galactose; Leishmania major [Dickmanns 2011]
- UTP + alpha-D-galactose 1-phosphate <=> diphosphate + UDP-alpha-D-galactose (preferred substrates); Hordeum vulgare subsp. vulgare [Wahl 2017]
- UTP + alpha-D-galactose 1-phosphate <=> diphosphate + UDP-galactose; Cucumis melo [Dai 2006]
- UTP + alpha-D-galacturonate 1-phosphate -> diphosphate + UDP-D-galacturonate; Leishmania major [Dickmanns 2011]
- UTP + alpha-D-galacturonate <=> diphosphate + UDP-alpha-D-galacturonate; Leishmania major [Damerow 2010]
- UTP + alpha-D-glucose 1-phosphate <=> diphosphate + UDP-D-glucose; Leishmania major [Dickmanns 2011]
- UTP + alpha-D-glucose 1-phosphate <=> diphosphate + UDP-glucose; Cucumis melo [Dai 2006]
- UTP + alpha-L-arabinose 1-phosphate -> diphosphate + UDP-L-arabinose; Leishmania major [Dickmanns 2011]
- UTP + arabinose 1-phosphate <=> diphosphate + UDP-arabinose (70.5% of enzyme activity with glucose 1-phosphate); Pisum sativum [Kotake 2004]
- UTP + beta-L-arabinopyranose <=> diphosphate + UDP-beta-L-arabinopyranose; Leishmania major [Damerow 2010]
- UTP + D-galactose 1-phosphate -> diphosphate + UDP-galactose; Pisum sativum [Kotake 2004]
- UTP + D-galactose 1-phosphate -> diphosphate + UDP-galactose (116% of the activity with glucuronic acid 1-phosphate); Glycine max [Litterer 2006]
- UTP + D-galactose 1-phosphate -> diphosphate + UDP-galactose (3% of the activity with N-acetylglucosamine 1-phosphate); Thermus caldophilus, Thermus caldophilus GK24 [Kim 1999]
- UTP + D-galactose 1-phosphate <=> diphosphate + UDP-galactose (116.2% of enzyme activity with glucose 1-phosphate); Pisum sativum [Kotake 2004]
- UTP + D-galacturonic acid 1-phosphate <=> diphosphate + UDP-galacturonic acid (equilibrium constant is 0.24); Pisum sativum [Ohashi 2006]
- UTP + D-glucose 1-phosphate -> diphosphate + UDP-glucose (159% of the activity with N-acetylglucosamine 1-phosphate); Thermus caldophilus, Thermus caldophilus GK24 [Kim 1999]
- UTP + D-glucose 1-phosphate <=> diphosphate + UDP-glucose; Pisum sativum [Kotake 2004]
- UTP + D-glucose 1-phosphate <=> diphosphate + UDP-glucose (114% of the activity with glucuronic acid 1-phosphate); Glycine max [Litterer 2006]
- UTP + D-glucose 1-phosphate <=> diphosphate + UDP-glucose (UTP specific); Pisum sativum [Kotake 2004]
- UTP + D-glucuronic acid 1-phosphate -> diphosphate + UDP-glucuronic acid; Pisum sativum [Kotake 2004]
- UTP + D-glucuronic acid 1-phosphate <=> diphosphate + UDP-D-glucuronic acid (71.3% of enzyme activity with glucose 1-phosphate); Pisum sativum [Kotake 2004]
- UTP + D-glucuronic acid 1-phosphate <=> diphosphate + UDP-glucuronic acid; Glycine max [Litterer 2006]
- UTP + D-mannose 1-phosphate -> diphosphate + UDP-mannose (5% of the activity with N-acetylglucosamine 1-phosphate); Thermus caldophilus, Thermus caldophilus GK24 [Kim 1999]
- UTP + D-xylopyranose 1-phosphate <=> diphosphate + UDP-D-xylopyranose; Leishmania major [Damerow 2010]
- UTP + D-xylose 1-phosphate -> diphosphate + UDP-alpha-D-xylopyranose; Pisum sativum [Kotake 2004]
- UTP + D-xylose 1-phosphate -> diphosphate + UDP-alpha-D-xylopyranose (44% of the activity with N-acetylglucosamine 1-phosphate); Thermus caldophilus, Thermus caldophilus GK24 [Kim 1999]
- UTP + D-xylose 1-phosphate <=> diphosphate + UDP-xylose (35.9% of enzyme activity with glucose 1-phosphate); Pisum sativum [Kotake 2004]
- UTP + L-arabinose 1-phosphate -> diphosphate + UDP-beta-L-arabinopyranose; Pisum sativum [Kotake 2004]
- UTP + N-acetyl-D-glucosamine 1-phosphate <=> diphosphate + UDP-N-acetylglucosamine (4.3% of enzyme activity with glucose 1-phosphate); Pisum sativum [Kotake 2004]
- UTP + N-acetylglucosamine 1-phosphate -> diphosphate + UDP-N-acetylglucosamine; Thermus caldophilus, Thermus caldophilus GK24 [Kim 1999]

Metals and ions:
- the enzyme requires bivalent cations for activity. HvUSP accepts other bivalent cation such as Ca2+, Mn2+, and Zn2+, but prefers Mg2+; Arabidopsis thaliana [Zang 2019]
- the enzyme requires bivalent cations for activity. HvUSP accepts other bivalent cation such as Co2+, Ni2+, Mn2+ and Zn2+, but prefers Mg2+; Hordeum vulgare subsp. vulgare [Wahl 2017]
- Ca2+ (activates); Arabidopsis thaliana [Zang 2019]
- Co2+ (activates); Hordeum vulgare subsp. vulgare [Wahl 2017]
- Co2+ (divalent metal required. Mn2+ (3 mM) is 63% as effective as Mg2+ (3 mM)); Thermus caldophilus [Kim 1999]
- Mg2+; Pisum sativum [Kotake 2004]
- Mg2+ (Mg2+ or Mn2+ required); Trypanosoma cruzi [Yang 2010]
- Mg2+ (absolute requirement for divalent cation, maximal activity in presence of Mg2+ or Mn2+. Maximal activity in presence of 2 mM Mg2+); Pisum sativum [Kotake 2004]
- Mg2+ (divalent metal required. Order of decreasing effectiveness: Mg2+ > Mn2+ > Co2+. Optimal concentration of Mg2+ is 5 mM); Thermus caldophilus [Kim 1999]
- Mg2+ (no activity in absence of divalent cations); Arabidopsis thaliana [Kotake 2007]
- Mg2+ (required); Bifidobacterium longum, Leishmania major [Muthana 2012, Prakash 2019]
- Mg2+ (required, activates, preferred cation); Arabidopsis thaliana, Hordeum vulgare subsp. vulgare [Zang 2019, Wahl 2017]
- Mg2+ (strict dependance on Mg2+); Giardia intestinalis [Ebrecht 2015]
- Mg2+ (the enzyme requires bivalent ions, Mg2+ or Mn2+, for its activity); Trypanosoma cruzi [Yang 2010]
- Mn2+ (75% activity in comarison with Mg2+); Pisum sativum [Kotake 2004]
- Mn2+ (Mg2+ or Mn2+ required); Trypanosoma cruzi [Yang 2010]
- Mn2+ (activates); Arabidopsis thaliana, Hordeum vulgare subsp. vulgare [Zang 2019, Wahl 2017]
- Mn2+ (divalent metal required. Mn2+ (3 mM) is 87% as effective as Mg2+ (3 mM)); Thermus caldophilus [Kim 1999]
- Mn2+ (no activity in absence of divalent cations); Arabidopsis thaliana [Kotake 2007]
- Mn2+ (the enzyme requires bivalent ions, Mg2+ or Mn2+, for its activity); Trypanosoma cruzi [Yang 2010]
- Ni2+ (activates); Hordeum vulgare subsp. vulgare [Wahl 2017]
- Zn2+ (activates); Arabidopsis thaliana, Hordeum vulgare subsp. vulgare [Zang 2019, Wahl 2017]

Activators (+):
- fructose 1-phosphate (2 mM, 78% activation); Thermus caldophilus [Kim 1999]
- galactose 6-phosphate (2 mM, 70% activation); Thermus caldophilus [Kim 1999]

Inhibitors (-):
- identification of structurally diverse scaffolds for the development of USP inhibitors by fragment library screening, selection of small molecule inhibitors with allosteric regulation sites, that inhibit both Leishmania major USP and UGP. Inhibitor binding kinetics, computational docking study, overview; Leishmania major [Prakash 2019]
- (3R)-1-(4-chlorobenzoyl)-N-(3,4-dihydro-2H-1,5-benzodioxepin-7-yl)piperidine-3-carboxamide (compound (3R)-1-(4-chlorobenzoyl)-N-(3,4-dihydro-2H-1,5-benzodioxepin-7-yl)piperidine-3-carboxamide preferentially binds to one site located in the proximity of the active center of the enzyme); Leishmania major [Prakash 2019]
- 2-(5,6-dimethylthieno[2,3-d]pyrimidin-4-yl)oxybenzamide; Leishmania major [Prakash 2019]
- 2-(furan-2-yl)-N'-(indol-3-ylidenemethyl)quinoline-4-carbohydrazide; Leishmania major [Prakash 2019]
- 2-[(3As,7aR)-1,3-dioxo-3a,4,7,7a-tetrahydroisoindol-2-yl]-N-[4-(propan-2-ylsulfamoyl)phenyl]acetamide; Leishmania major [Prakash 2019]
- 2-[3-(trifluoromethyl)anilino]-1,3-thiazol-4-one (compound 2-[3-(trifluoromethyl)anilino]-1,3-thiazol-4-on preferentially binds to one site located in the proximity of the active center of the enzyme); Leishmania major [Prakash 2019]
- 3-(2-aminoethyl)-1-methylquinazoline-2,4(1H,3H)-dione; Leishmania major [Prakash 2019]
- 3-(trifluoromethyl)benzoic acid; Leishmania major [Prakash 2019]
- ADP (at higher concentrations above 6 mM); Hordeum vulgare subsp. vulgare [Wahl 2017]
- ATP; Hordeum vulgare subsp. vulgare [Wahl 2017]
- diphosphate; Hordeum vulgare subsp. vulgare [Wahl 2017]
- EDTA; Trypanosoma cruzi [Yang 2010]
- EDTA (complete inhibition); Hordeum vulgare subsp. vulgare [Wahl 2017]
- ethyl 2,4-dimethyl-5-[(2R)-2-[4-(2-phenoxyethyl)piperazin-1-yl]propanoyl]-1H-pyrrole-3-carboxylate; Leishmania major [Prakash 2019]
- hydrogen peroxide (inactivation, reactivation by reduction using cysteine or thioredoxin); Giardia intestinalis [Ebrecht 2015]
- methyl (2R)-2-[[2-(4-fluorophenyl)sulfanylacetyl]amino]-3-hydroxypropanoate; Leishmania major [Prakash 2019]
- methyl(3-fluorophenyl)acetate; Leishmania major [Prakash 2019]
- N-(2-methoxyethyl)-2-oxo-1,3-benzoxazole-3(2H)-carboxamide; Leishmania major [Prakash 2019]
- nitric oxide (inactivation, reactivation by reduction using cysteine or thioredoxin); Giardia intestinalis [Ebrecht 2015]

IC50:
- 0.0404-0.0463 mM for ethyl 2,4-dimethyl-5-[(2R)-2-[4-(2-phenoxyethyl)piperazin-1-yl]propanoyl]-1H-pyrrole-3-carboxylate (wild-type enzyme, pH 8.0, 25°C); Leishmania major [Prakash 2019]
- 0.0472-0.0664 mM for methyl (2R)-2-[[2-(4-fluorophenyl)sulfanylacetyl]amino]-3-hydroxypropanoate (wild-type enzyme, pH 8.0, 25°C); Leishmania major [Prakash 2019]
- 0.0781-0.1066 mM for (3R)-1-(4-chlorobenzoyl)-N-(3,4-dihydro-2H-1,5-benzodioxepin-7-yl)piperidine-3-carboxamide (wild-type enzyme, pH 8.0, 25°C); Leishmania major [Prakash 2019]
- 0.135-0.175 mM for 2-[3-(trifluoromethyl)anilino]-1,3-thiazol-4-one (wild-type enzyme, pH 8.0, 25°C); Leishmania major [Prakash 2019]
- 0.1698-0.1948 mM for 2-(5,6-dimethylthieno[2,3-d]pyrimidin-4-yl)oxybenzamide (wild-type enzyme, pH 8.0 25°C); Leishmania major [Prakash 2019]
- 0.25 mM for 2-(furan-2-yl)-N'-(indol-3-ylidenemethyl)quinoline-4-carbohydrazide (above, wild-type enzyme, pH 8.0, 25°C); Leishmania major [Prakash 2019]
- 0.25 mM for 2-[(3As,7aR)-1,3-dioxo-3a,4,7,7a-tetrahydroisoindol-2-yl]-N-[4-(propan-2-ylsulfamoyl)phenyl]acetamide (above, wild-type enzyme, pH 8.0, 25°C); Leishmania major [Prakash 2019]

KM:
- Michaelis-Menten kinetics; Hordeum vulgare subsp. vulgare, Leishmania major [Wahl 2017, Prakash 2019]
- kinetics, overview; Trypanosoma cruzi [Yang 2010]
- 0.026 mM for UDP-D-glucose (pH 7.6, 37°C, recombinant enzyme); Trypanosoma cruzi [Yang 2010]
- 0.026 mM for UDP-glucose (reverse reaction, pH 7.6, 37°C); Trypanosoma cruzi [Yang 2010]
- 0.0284 mM for UTP (forward reaction, pH 7.6, 37°C); Trypanosoma cruzi [Yang 2010]
- 0.0284 mM for UTP (pH 7.6, 37°C, recombinant enzyme); Trypanosoma cruzi [Yang 2010]
- 0.048 mM for UTP (D-glucose 1-phosphate, pH 7.0, 35°C); Pisum sativum [Kotake 2004]
- 0.048 mM for UTP (pH 7.0, 35°C); Pisum sativum [Kotake 2004]
- 0.077 mM for UTP (pH 7, 35°C); Arabidopsis thaliana [Kotake 2007]
- 0.08 mM for UTP (cosubstrate D-galactose 1-phosphate, S0.5 value, pH 8.0, 37°C); Giardia intestinalis [Ebrecht 2015]
- 0.09 mM for D-galactose 1-phosphate (cosubstrate UTP, S0.5 value, pH 8.0, 37°C); Giardia intestinalis [Ebrecht 2015]
- 0.094 mM for D-glucuronic acid 1-phosphate (pH 7, 35°C); Arabidopsis thaliana [Kotake 2007]
- 0.098 mM for UTP (forward reaction, D-galactose 1-phosphate, pH 7.8, 25°C); Leishmania major [Damerow 2010]
- 0.098 mM for UTP (forward reaction, co-substrate: D-galactose 1-phosphate, pH 7.8, 25°C); Leishmania major [Damerow 2010]
- 0.116 mM for UTP (forward reaction, D-glucose 1-phosphate, pH 7.8, 25°C); Leishmania major [Damerow 2010]
- 0.116 mM for UTP (forward reaction, co-substrate: D-glucose 1-phosphate, pH 7.8, 25°C); Leishmania major [Damerow 2010]
- 0.13 mM for D-glucose 1-phosphate (cosubstrate UTP, S0.5 value, pH 8.0, 37°C); Giardia intestinalis [Ebrecht 2015]
- 0.134 mM for diphosphate (reverse reaction, pH 7.6, 37°C); Trypanosoma cruzi [Yang 2010]
- 0.136 mM for diphosphate (pH 7.6, 37°C, recombinant enzyme); Trypanosoma cruzi [Yang 2010]
- 0.14 mM for D-glucuronic acid 1-phosphate (pH 8.0); Glycine max [Litterer 2006]
- 0.14 mM for UDP-glucose; Cucumis melo [Dai 2006]
- 0.14 mM for UTP (cosubstrate D-glucose 1-phosphate, S0.5 value, pH 8.0, 37°C); Giardia intestinalis [Ebrecht 2015]
- 0.148 mM for UDP-D-galactose (reverse reaction, pH 7.8, 25°C); Leishmania major [Damerow 2010]
- 0.148 mM for UDP-galactose (reverse reaction, pH 7.8, 25°C); Leishmania major [Damerow 2010]
- 0.15 mM for UTP (pH 8.0, cosubstrate: glucuronic acid 1-phosphate); Glycine max [Litterer 2006]
- 0.16 mM for diphosphate (pH 7, 35°C); Arabidopsis thaliana [Kotake 2007]
- 0.174 mM for UDP-D-glucose (reverse reaction, pH 7.8, 25°C); Leishmania major [Damerow 2010]
- 0.174 mM for UDP-glucose (reverse reaction, pH 7.8, 25°C); Leishmania major [Damerow 2010]
- 0.177 mM for alpha-D-glucose 1-phosphate (pH 7.6, 37°C, recombinant enzyme); Trypanosoma cruzi [Yang 2010]
- 0.177 mM for D-glucose 1-phosphate (co-substrate: UTP, pH 7.6, 37°C); Trypanosoma cruzi [Yang 2010]
- 0.177 mM for D-glucose 1-phosphate (forward reaction, pH 7.6, 37°C); Trypanosoma cruzi [Yang 2010]
- 0.19 mM for UTP (pH 8.0, cosubstrate: glucose 1-phosphate); Glycine max [Litterer 2006]
- 0.2 mM for UTP (pH 8.0, 73°C); Thermus caldophilus [Kim 1999]
- 0.23 mM for D-glucose 1-phosphate (pH 7, 35°C); Arabidopsis thaliana [Kotake 2007]
- 0.23 mM for D-glucose 1-phosphate (pH 8.0); Glycine max [Litterer 2006]
- 0.25 mM for diphosphate (pH 7.0, 35°C); Pisum sativum [Kotake 2004]
- 0.27 mM for alpha-D-glucose 1-phosphate; Cucumis melo [Dai 2006]
- 0.27 mM for D-galactose 1-phosphate (pH 7, 35°C); Arabidopsis thaliana [Kotake 2007]
- 0.2765 mM for alpha-D-galactose 1-phosphate (mutant V330W/F383R, pH and temperature not specified in the publication); Leishmania major [Prakash 2019]
- 0.28 mM for UDP-glucose (pH 7, 35°C); Arabidopsis thaliana [Kotake 2007]
- 0.3 mM for alpha-D-galactose 1-phosphate (pH 7.5, 37°C, recombinant enzyme); Hordeum vulgare subsp. vulgare [Wahl 2017]
- 0.307 mM for diphosphate (reverse reaction, UDP-galactose, pH 7.8, 25°C); Leishmania major [Damerow 2010]
- 0.307 mM for diphosphate (reverse reaction, co-substrate: UDP-D-galactose, pH 7.8, 25°C); Leishmania major [Damerow 2010]
- 0.34 mM for D-glucose 1-phosphate (pH 7.0, 35°C); Pisum sativum [Kotake 2004]
- 0.34 mM for UDP-D-glucose (pH 7.0, 35°C); Pisum sativum [Kotake 2004]
- 0.34 mM for UDP-glucose (pH 7.0, 35°C); Pisum sativum [Kotake 2004]
- 0.36 mM for D-glucose 1-phosphate (cosubstrate TTP, S0.5 value, pH 8.0, 37°C); Giardia intestinalis [Ebrecht 2015]
- 0.364 mM for alpha-D-galactose 1-phosphate (mutant F383Rd-type enzyme, pH and temperature not specified in the publication); Leishmania major [Prakash 2019]
- 0.373 mM for UDP-beta-L-arabinopyranose (reverse reaction, pH 7.8, 25°C); Leishmania major [Damerow 2010]
- 0.373 mM for UDP-L-arabinopyranose (reverse reaction, pH 7.8, 25°C); Leishmania major [Damerow 2010]
- 0.383 mM for diphosphate (reverse reaction, UDP-glucose, pH 7.8, 25°C); Leishmania major [Damerow 2010]
- 0.383 mM for diphosphate (reverse reaction, co-substrate: UDP-D-glucose, pH 7.8, 25°C); Leishmania major [Damerow 2010]
- 0.43 mM for alpha-D-galactose 1-phosphate; Cucumis melo [Dai 2006]
- 0.44 mM for UDP-galactose; Cucumis melo [Dai 2006]
- 0.48 mM for D-glucuronic acid 1-phosphate (pH 7.0, 35°C); Pisum sativum [Kotake 2004]
- 0.529 mM for alpha-D-galactose 1-phosphate (wild-type enzyme, pH and temperature not specified in the publication); Leishmania major [Prakash 2019]
- 0.58 mM for D-galactose 1-phosphate (pH 7.0, 35°C); Pisum sativum [Kotake 2004]
- 0.6 mM for N-acetylglucosamine 1-phosphate (pH 8.0, 73°C); Thermus caldophilus [Kim 1999]
- 0.7 mM for diphosphate (pH 7.0, 35°C); Pisum sativum [Ohashi 2006]
- 0.728 mM for diphosphate (reverse reaction, UDP-alpha-D-galacturonate, pH 7.8, 25°C); Leishmania major [Damerow 2010]
- 0.728 mM for diphosphate (reverse reaction, co-substrate: UDP-D-galacturonate, pH 7.8, 25°C); Leishmania major [Damerow 2010]
- 0.79 mM for UDP-alpha-D-galacturonate (reverse reaction, pH 7.8, 25°C); Leishmania major [Damerow 2010]
- 0.79 mM for UDP-D-galacturonate (reverse reaction, pH 7.8, 25°C); Leishmania major [Damerow 2010]
- 0.818 mM for D-galactose 1-phosphate (co-substrate: UTP, pH 7.6, 37°C); Trypanosoma cruzi [Yang 2010]
- 0.86 mM for D-galactose 1-phosphate (forward reaction, pH 7.8, 25°C); Leishmania major [Damerow 2010]
- 0.9 mM for TTP (cosubstrate D-glucose 1-phosphate, S0.5 value, pH 8.0, 37°C); Giardia intestinalis [Ebrecht 2015]
- 0.96 mM for arabinose 1-phosphate (pH 7.0, 35°C); Pisum sativum [Kotake 2004]
- 0.96 mM for L-arabinose 1-phosphate (pH 7.0, 35°C); Pisum sativum [Kotake 2004]
- 1 mM for D-xylose 1-phosphate (pH 7, 35°C); Arabidopsis thaliana [Kotake 2007]
- 1.007 mM for alpha-D-galactose 1-phosphate (mutant F199W, pH and temperature not specified in the publication); Leishmania major [Prakash 2019]
- 1.01 mM for diphosphate (reverse reaction, co-substrate: UDP-L-arabinopyranose, pH 7.8, 25°C); Leishmania major [Damerow 2010]
- 1.018 mM for diphosphate (reverse reaction, UDP-beta-L-arabinopyranose, pH 7.8, 25°C); Leishmania major [Damerow 2010]
- 1.15 mM for D-galacturonic acid 1-phosphate (pH 7.0, 35°C); Pisum sativum [Ohashi 2006]
- 1.255 mM for alpha-D-galactose 1-phosphate (mutant V330W, pH and temperature not specified in the publication); Leishmania major [Prakash 2019]
- 1.26 mM for UDP-galacturonic acid (pH 7.0, 35°C); Pisum sativum [Ohashi 2006]
- 1.49 mM for D-glucose 1-phosphate (pH 8.0, 37°C); Populus deltoides [Kim 2013]
- 1.5 mM for L-arabinose 1-phosphate (pH 7, 35°C); Arabidopsis thaliana [Kotake 2007]
- 1.7 mM for D-glucose 1-phosphate (forward reaction, pH 7.8, 25°C); Leishmania major [Damerow 2010]
- 1.706 mM for D-glucose 1-phosphate (forward reaction, pH 7.8, 25°C); Leishmania major [Damerow 2010]
- 1.76 mM for D-glucose 1-phosphate (co-substrate: TTP, pH 7.6, 37°C); Trypanosoma cruzi [Yang 2010]
- 1.98 mM for D-xylose 1-phosphate (pH 7.0, 35°C); Pisum sativum [Kotake 2004]
- 1.98 mM for UTP (pH 8.0, 37°C); Populus deltoides [Kim 2013]
- 2.27 mM for UTP (pH 7.0, 35°C); Pisum sativum [Ohashi 2006]
- 2.538 mM for D-xylose 1-phosphate (co-substrate: UTP, pH 7.6, 37°C); Trypanosoma cruzi [Yang 2010]
- 2.54 mM for TTP (co-substrate: glucose 1-phosphate, pH 7.6, 37°C); Trypanosoma cruzi [Yang 2010]
- 2.88 mM for UTP (pH not specified in the publication, temperature not specified in the publication); Arabidopsis thaliana [Liu 2013]
- 3.74 mM for dUTP (pH not specified in the publication, temperature not specified in the publication); Arabidopsis thaliana [Liu 2013]
- 8.14 mM for dTTP (pH not specified in the publication, temperature not specified in the publication); Arabidopsis thaliana [Liu 2013]

References:
[Ohashi 2006] Ohashi, T.; Cramer, N.; Ishimizu, T.; Hase, S. Preparation of UDP-galacturonic acid using UDP-sugar pyrophosphorylase (2006), Anal. Biochem., 352, 182-187.
[Kim 1999] Kim, J.S.; Koh, S.; Shin, H.J.; Lee, D.S.; Lee, S.Y. Biochemical characterization of a UDP-sugar pyrophosphorylase from Thermus caldophilus GK24 (1999), Biotechnol. Appl. Biochem., 29, 11-17.
[Kotake 2004] Kotake, T.; Yamaguchi, D.; Ohzono, H.; Hojo, S.; Kaneko, S.; Ishida, H.K.; Tsumuraya, Y. UDP-sugar pyrophosphorylase with broad substrate specificity toward various monosaccharide 1-phosphates from pea sprouts (2004), J. Biol. Chem., 279, 45728-45736.
[Litterer 2006] Litterer, L.A.; Plaisance, K.L.; Schnurr, J.A.; Storey, K.K.; Jung, H.J.G.; Gronwald, J.W.; Somers, D.A. Biosynthesis of UDP-glucuronic acid in developing soybean embryos: Possible role of UDP-sugar pyrophosphorylase (2006), Physiol. Plant., 128, 200-211.
[Schnurr 2006] Schnurr, J.A.; Storey, K.K.; Jung, H.J.; Somers, D.A.; Gronwald, J.W. UDP-sugar pyrophosphorylase is essential for pollen development in Arabidopsis (2006), Planta, 224, 520-532.
[Dai 2006] Dai, N.; Petreikov, M.; Portnoy, V.; Katzir, N.; Pharr, D.M.; Schaffer, A.A. Cloning and expression analysis of a UDP-galactose/glucose pyrophosphorylase from melon fruit provides evidence for the major metabolic pathway of galactose metabolism in raffinose oligosaccharide metabolizing plants (2006), Plant Physiol., 142, 294-304.
[Kotake 2007] Kotake, T.; Hojo, S.; Yamaguchi, D.; Aohara, T.; Konishi, T.; Tsumuraya, Y. Properties and physiological functions of UDP-sugar pyrophosphorylase in Arabidopsis (2007), Biosci. Biotechnol. Biochem., 71, 761-771.
[Gronwald 2008] Gronwald, J.W.; Miller, S.S.; Vance, C.P. Arabidopsis UDP-sugar pyrophosphorylase: Evidence for two isoforms (2008), Plant Physiol. Biochem., 46, 1101-1105.
[Siddique 2009] Siddique, S.; Endres, S.; Atkins, J.M.; Szakasits, D.; Wieczorek, K.; Hofmann, J.; Blaukopf, C.; Urwin, P.E.; Tenhaken, R.; Grundler, F.M.; Kreil, D.P.; Bohlmann, H. Myo-inositol oxygenase genes are involved in the development of syncytia induced by Heterodera schachtii in Arabidopsis roots (2009), New Phytol., 184, 457-472.
[Damerow 2010] Damerow, S.; Lamerz, A.C.; Haselhorst, T.; Fuehring, J.; Zarnovican, P.; von Itzstein, M.; Routier, F.H. Leishmania UDP-sugar pyrophosphorylase: the missing link in galactose salvage? (2010), J. Biol. Chem., 285, 878-887.
[Muthana 2012] Muthana, M.M.; Qu, J.; Li, Y.; Zhang, L.; Yu, H.; Ding, L.; Malekan, H.; Chen, X. Efficient one-pot multienzyme synthesis of UDP-sugars using a promiscuous UDP-sugar pyrophosphorylase from Bifidobacterium longum (BLUSP) (2012), Chem. Commun. (Camb. ), 48, 2728-2730.
[Yang 2010] Yang, T.; Bar-Peled, M. Identification of a novel UDP-sugar pyrophosphorylase with a broad substrate specificity in Trypanosoma cruzi (2010), Biochem. J., 429, 533-543.
[Dickmanns 2011] Dickmanns, A.; Damerow, S.; Neumann, P.; Schulz, E.C.; Lamerz, A.C.; Routier, F.H.; Ficner, R. Structural basis for the broad substrate range of the UDP-sugar pyrophosphorylase from Leishmania major (2011), J. Mol. Biol., 405, 461-478.
[Geserick 2013a] Geserick, C.; Tenhaken, R. UDP-sugar pyrophosphorylase is essential for arabinose and xylose recycling, and is required during vegetative and reproductive growth in Arabidopsis (2013), Plant J., 74, 239-247.
[Ebrecht 2015] Ebrecht, A.C.; Asencion Diez, M.D.; Piattoni, C.V.; Guerrero, S.A.; Iglesias, A.A. The UDP-glucose pyrophosphorylase from Giardia lamblia is redox regulated and exhibits promiscuity to use galactose-1-phosphate (2015), Biochim. Biophys. Acta, 1850, 88-96.
[Liu 2013] Liu, J.; Zou, Y.; Guan, W.; Zhai, Y.; Xue, M.; Jin, L.; Zhao, X.; Dong, J.; Wang, W.; Shen, J.; Wang, P.G.; Chen, M. Biosynthesis of nucleotide sugars by a promiscuous UDP-sugar pyrophosphorylase from Arabidopsis thaliana (AtUSP) (2013), Bioorg. Med. Chem. Lett., 23, 3764-3768.
[Kim 2013] Kim, B.; Ahn, J. Characterization of uridine diphosphate-sugar pyrophosphorylase from Populus deltoids (2013), J. Korean Soc. Appl. Biol. Chem., 56, 525-531.
[Geserick 2013b] Geserick, C.; Tenhaken, R. UDP-sugar pyrophosphorylase controls the activity of proceeding sugar-1-kinases enzymes (2013), Plant Signal. Behav., 8, e25478.
[Zang 2019] Zang, L.; Du, R.; Zang, H.; Wang, F.; Sheng, J. Production of Arabidopsis thaliana UDP-sugar pyrophosphorylase by Pichia pastoris and its application in efficient UDP-Glucose and UDP-glucuronic acid synthesis (2019), Appl. Biochem. Microbiol., 55, 631-638 .
[Wahl 2017] Wahl, C.; Spiertz, M.; Elling, L. Characterization of a new UDP-sugar pyrophosphorylase from Hordeum vulgare (barley) (2017), J. Biotechnol., 258, 51-55 .
[Prakash 2019] Prakash, O.; Fuehring, J.; Post, J.; Shepherd, S.M.; Eadsforth, T.C.; Gray, D.; Fedorov, R.; Routier, F.H. Identification of Leishmania major UDP-sugar pyrophosphorylase inhibitors using biosensor-based small molecule fragment library screening (2019), Molecules, 24, 996 .